R 121919
Rattus norvegicus, Comparative Toxicogenomics Database, MeSH C412383

R 121919 results in increased expression of mRNA:
- Nr3c1 (PMID 15936754)

Interactions in context:
- R 121919 binds to and results in decreased activity of CRHR1 protein (PMID 21220416)
- R 121919 promotes the reaction [Lipopolysaccharides results in increased secretion of IL6 protein] (PMID 12746300)
- R 121919 inhibits the reaction [Ethanol results in decreased secretion of POMC protein alternative form] (PMID 12746300)
- R 121919 inhibits the reaction [Lipopolysaccharides results in decreased secretion of POMC protein alternative form] (PMID 12746300)
- R 121919 promotes the reaction [Lipopolysaccharides results in increased secretion of TNF protein] (PMID 12746300)
